superpathway of phospholipid biosynthesis II (plants)

Organisms with evidence: Arabidopsis thaliana, Limnanthes douglasii, Pisum sativum, Ricinus communis, Triticum aestivum, Vigna radiata
Source: PlantCyc 17.0

Identifier: PHOSLIPSYN2-PWY
Pathway class: Phospholipid Biosynthesis
Sub-pathways: phosphatidylglycerol biosynthesis II; phosphatidylglycerol biosynthesis I; phosphatidylethanolamine biosynthesis II; phosphatidylserine and phosphatidylethanolamine biosynthesis I; phosphatidylcholine biosynthesis I; phosphatidylcholine biosynthesis II; phosphatidylcholine biosynthesis III; phosphatidylcholine biosynthesis IV; CDP-diacylglycerol biosynthesis I; CDP-diacylglycerol biosynthesis II
Expected taxonomic range: Viridiplantae
References: PMID 7994181, 228735, 16666464, 16774646

Summary:
Phospholipids are the major structural components of biological membranes. Some phospholipids (i.e. phosphatidylinositol) also serve as important lipid-signaling molecules. In plants, phospholipids predominate extra-chloroplast membranes including the plasma membrane, mitochondria membrane, endoplasmic reticulum, and microsomal membrane, with phosphatidylcholine and phosphatidylethanolamine being the major constituents. On the other hand, glycolipids predominate chloroplast envolope and thylakoid membranes. Phosphatidylglycerol is the only phospholipid found in chloroplast thylakoids, and is critical for the structural and functional integrity of the thylakoid membranes. Phospholipids are mostly synthesized in the endoplasmic reticulum membrane. Once synthesized, they are transported to other phospholipid containing membranes. However, genetic and biochemical evidence has demonstrated that phosphatidylglycerol can be synthesized in the plastids[PMID 16774646]. In addition, mitochondria also contain enzymes for phospholipid synthesis, thus we cannot rule out the possibility that phospholipids can be synthesized there.

Reaction steps:
[CDP-diacylglycerol biosynthesis I]
1. glycerone phosphate + NAD(P)H + H+ => sn-glycerol 3-phosphate + NAD(P)+ (EC 1.1.1.94; GLYC3PDEHYDROGBIOSYN-RXN)
   enzyme: glycerol-3-phosphate dehydrogenase (NAD(P)+) [Arabidopsis thaliana], encoded by GPDHp (AT5G40610); located in chloroplast. Note: GPDHp is one of the plastidic glycerol-3-phosphate dehydrogenases found in Arabidopsis thaliana. Its enzyme activity was confirmed through complementation of the gpsA mutant from E.coli and from in vitro enzymatic analyses. The N-terminal 55 amino acids of this protein were sufficient to direct a GFP fusion protein to the chloroplasts in mesophyll protoplasts.
2. an acyl-CoA + sn-glycerol 3-phosphate => a 2-lysophosphatidate + coenzyme A (EC 2.3.1.15; RXN-1381)
   enzyme: glycerol-3-phosphate O-acyltransferase [Arabidopsis thaliana], encoded by GPAT6 (AT2G38110), AT3G11430, GPAT4 (AT1G01610), AT5G06090
   enzyme: glycerol-3-phosphate O-acyltransferase [Arabidopsis thaliana], encoded by GPAT1 (AT1G06520); located in mitochondrion, endoplasmic reticulum membrane; evidence: PMID 12897259, 15806101. Note: GPAT1 encodes a membrane-associated mitochondrial localized protein with glycerol-3-phosphate acyltransferase activity, based on genetic complementation of a yeast mutant. The transcript is expressed in flower buds, siliques, leaves, and roots based on Northern blots and it has been associated with several tissues via microarray expression analysis, as well. Homozygous mutant gpat1 plants are male sterile due to aberrant tapetal degradation and pollen development. These mutants also have abnormal glycerolipid levels. Substrate specificity assays in yeast extracts demonstrated that GPAT1 seems to be quite specific for sn-glycerol 3-phosphate (G-3-P) because the levels of G-3-P acylation do not show any reduction when dihydroxyacetone phosphate, lysophosphatidic acid, or sterols are added to the reaction mixture. In contrast the enzyme appears to accept several different saturated and unsaturated acyl:CoA donors. In the absence of 5 mM EDTA in the reaction mixture, the highest levels of sn-glycerol 3-phosphate acylation occured in the presence of C16:1-CoA and C18:1-CoA. However, in the presence of 5 mM EDTA, the acyl-donor preference shifted and C18:0-CoA was the best substrate.
   enzyme: glycerol-3-phosphate O-acyltransferase [Arabidopsis thaliana], encoded by GPAT8 (AT4G00400); evidence: PMID 12897259. Note: Glycerol-3-phosphate acyltransferase (GPAT) catalyzes the acylation reaction at the sn-1 position of glycerol 3-phosphate. The plant cell contains three types of GPAT, which are located in the chloroplasts, mitochondria and cytoplasm. The enzyme in chloroplasts is soluble and uses acyl-(acyl-carrier protein) as the acyl donor, whereas the enzymes in the mitochondria and the cytoplasm are bound to membranes and use acyl-CoA as the acyl donor [PMID 7678766, 9370311]. Eight GPAT genes have been identified in Arabidopsis. GPAT1 was shown to encode a mitochondrial enzyme. GPAT4, GPAT5 and GPAT8 were shown to be essential for cutin biosynthesis [PMID 17259262, 17991776]. GPAT2, GPAT3, GPAT6 and GPAT7 have not been characterized yet. Double knockouts gpat4/gpat8 were strongly reduced in cutin and were less resistant to desiccation and to infection by fungus. They also showed striking defects in stomata structure. Overexpression of GPAT4 or GPAT8 in Arabidopsis increased the content of C16 and C18 cutin monomers in leaves and stems by 80%.
3. an acyl-CoA + a 2-lysophosphatidate => a phosphatidate + coenzyme A (EC 2.3.1.51; RXN-1623)
   enzyme: lysophosphatidate acyltransferase [Limnanthes douglasii], encoded by LAT2, LAT1; evidence: PMID 12049644, 8539298. Note: LPAAT catalyzes acylation of the sn-2 position of triacylglycerol. The substrate specificity of LPAAT in a given plant species generally determines what fatty acid species are incorporated at the sn-2 position. LPAAT has been cloned from maize and meadow foam. There are two LPAAT genes in meadow foam, whereas only one in maize. The enzyme activity of both LAT1 and LAT2 in meadow foam was confirmed by in vitro assay. In addition, LAT2 was shown to functional complement the E.coli LPAAT deficient strain. LAT1 is a highly selective acyltransferase that could only use 18:1-CoA as a substrate. LAT2 is less selective. The highest activity was shown towards 22:1-CoA, followed by 16:0- and 18:1-CoA. The substrate specificities of LAT1 and LAT2 are consistent with their proposed roles, for LAT1 in membrane lipid biosynthesis and LAT2 in storage lipid biosynthesis. This is plausible. Plant cell membranes predominantly contain C16 and C18 unsaturated fatty acids, whereas storage lipids contain a wide range of fatty acids including saturated fatty acids and very long-chain unsaturated fatty acids. The protein level of LAT1 and LAT2 in different plant tissues was detected by antibodies. LAT1 is present in both leaves and developing seeds, whereas LAT2 is only detected in developing seeds. This again is consistent with their proposed roles. The role of LAT2 in triacylglycerol biosynthesis was further shown by transformation of LAT2 in oil seed rape which does not normally contain 22:1-CoA at the sn-2 position. The transformation of the meadow foam LAT2 inserted 22:1-CoA at the sn-2 position.
   enzyme: 1-acylglycerol-3-phosphate O-acyltransferase [Arabidopsis thaliana], encoded by ATS2 (AT4G30580), AT3G57650, AT1G51260
   enzyme: lysophosphatidate acyltransferase [Pisum sativum], gene not recorded. Note: In vitro assay of the partially purified pea microsomal LPAAT showed that it has higher activity with unsaturated acyl-CoAs than with saturated ones. Acyl-ACPs can not be used as substrates. Among the tested, 18:1-CoA is the most effective acyl-CoA donor. The enzyme can also accept 16:0-CoA. The pea microsomal LPAAT is also selective with acyl acceptors. 1-oleoylglycerol-3-phosphate is used at higher rates than 1-palmitoylglycerol-3-phosphate. This acyl acceptor selectivity is only found with microsomal LPAATs. Neither the reported plastid nor mitochondrial LPAATs displayed such selectivity.
4. CTP + a phosphatidate + H+ => a CDP-diacylglycerol + pyrophosphate (EC 2.7.7.41; CDPDIGLYSYN-RXN)
   enzyme: CDP-diacylglycerol synthase [Vigna radiata], gene not recorded. Note: CDP-diacylglycerol synthase (CDS) activity is largely located in the microsomal fraction of mung bean cells. Some activity is also found in the inner membrane of mitochondria. No further enzyme property information is available.
   enzyme: CDP-diacylglycerol synthase [Arabidopsis thaliana], encoded by CDS1 (AT1G62430); evidence: PMID 9085581. Note: A cDNA was cloned for the Arabidopsis CDP-diacylglycerol synthase (CDS). The CDS protein sequence does not contain any organelle targeting signal. The enzyme activity encoded by this clone was demonstrated by herterologous expression in E. coli. No further enzyme property information is available.
   enzyme: phosphatidate cytidylyltransferase [Arabidopsis thaliana], encoded by CDS3 (AT4G26770), CDS2 (AT4G22340)
   enzyme: phosphatidate cytidylyltransferase [Arabidopsis thaliana], encoded by CDS5 (AT3G60620), CDS4 (AT2G45150); located in plastid membrane, plastid
[phosphatidylglycerol biosynthesis II]
5. a CDP-diacylglycerol + sn-glycerol 3-phosphate => CMP + a phosphatidylglycerophosphate + H+ (EC 2.7.8.5; PHOSPHAGLYPSYN-RXN)
   enzyme: CDP-diacylglycerol glycerol-3-phosphate 3-phosphatidyltransferase [Arabidopsis thaliana], encoded by AT2G39290; located in chloroplast, mitochondrion; evidence: PMID 12609031, 11741606, 12068104, 12514242. Note: The enzyme activity of pgs1 encoded phosphatidylglycerolphosphate synthase in Arabidopsis was demonstrated by expression and assay in E.coli. Two additional isoforms of phosphatidylglycerolphosphate synthase exist in Arabidopsis based on a sequence blast (At3g55030 and At4g04870). These two isoforms may be responsible for the biosynthesis of phosphatidylglycerol in mitochondria and the endoplasmic reticulum. In plant cells, phosphatidylglycerolphosphate synthase (PGPS) is located in mitochondria, plastids, and ER. Two PGPS have been characterized from Arabidopsis, PGPS1 and PGPS2. PGPS1 is dual-targeted to mitochondria and plastids, whereas PGPS2 is mainly found in the microsome fraction. Nonetheless, the two isozymes have similar properties. Both have a pH optimum of 8.5, a requirement for divalent cation, and very similar Kms for substrates in the micromolar range. Triton X-100 stimulates enzyme activity for both isozymes. The two isozymes are more active with CDP-dipalmitoylglycerol than with CDP-dioleoylglycerol. A study of the PGPS1 gene mutant, pgp1, indicates that the chloroplast- and mitocondion-targeted PGPS1 is indispensable for providing phosphatidylglycerol for chloroplasts, but is redundant for mitochondria. The authors concluded that phosphatidylglycerol, a precursor of cardiolipin, could be imported from ER to mitochondria.
   enzyme: phosphatidylglycerolphosphate synthase [Vigna radiata], gene not recorded; activated by Triton X-100; evidence: PMID 12232283, 11741606. Note: Phosphatidylglycerolphosphate synthase (PGPS) activity was detected in mitochondria isolated from mung bean seedlings. The properties of the mung bean mitochondrial PGPS is similar to the Arabidopsis PGPS1. The enzyme requires divalent cations. The highest activity was obtained in the presence of 3mM Mn2+. The mung bean PGPS is stimulated by triton X-100. The enzyme has distinctively higher activities with CDP-dipalmitoylglycerol than with CDP-dioleoylglycerol.
   enzyme: phosphatidylglycerolphosphate synthase [Arabidopsis thaliana], encoded by pgps2 (AT3G55030); evidence: PMID 12609031, 11741606. Note: In plant cells, phosphatidylglycerolphosphate synthase (PGPS) is located in mitochondria, plastids, and ER. Two PGPS have been characterized from Arabidopsis, PGPS1 and PGPS2. PGPS1 is dual-targeted to mitochondria and plastids, whereas PGPS2 is mainly found in the microsome fraction. Nonetheless, the two isozymes have similar properties. Both have a pH optimum of 8.5, a requirement for divalent cation, and very similar Kms for substrates in the micromolar range. Triton X-100 stimulates enzyme activity for both isozymes. The two isozymes are more active with CDP-dipalmitoylglycerol than with CDP-dioleoylglycerol.
6. a phosphatidylglycerophosphate + H2O => a phosphatidylglycerol + phosphate (EC 3.1.3.27; PGPPHOSPHA-RXN)
   enzyme: phosphatidylglycerolphosphate phosphatase [Vigna radiata], gene not recorded; evidence: PMID 12232283. Note: Phosphatidylglycerolphosphate (PGP) phosphatase activity was detected in mitochondria isolated from mung bean seedlings. The enzyme requires divalent cations. The highest activity was obtained with 1mM Mg2+. The cation requirement for the PGP phosphatase is different than that of PGP synthase which catalyzes the immediate upstream reaction of PGP phosphatase. Whereas the highest activity of mung bean PGP synthase was achieved with Mn2+, Mn2+ is inhibitive to the mung bean PGP phosphatase in concentrations above 1 mM. The mung bean mitochondrial PGP phosphatase is stimulated by triton X-100. The enzyme has distinctively higher activities with dipalmitoylphosphatidylglycerolphosphate than with dioleoylphosphatidylglycerolphosphate. The substrate specificity towards saturated fatty acyl species is similar to that of the PGP synthase.
[CDP-diacylglycerol biosynthesis II]
7. an acyl-[acyl-carrier protein] + sn-glycerol 3-phosphate => a 2-lysophosphatidate + ACP (EC 2.3.1.15; RXN-10462)
   no enzyme is linked to this step in the database
   follows step 1
8. a 2-lysophosphatidate + an acyl-[acyl-carrier protein] => a phosphatidate + ACP (EC 2.3.1.51; 1-ACYLGLYCEROL-3-P-ACYLTRANSFER-RXN)
   enzyme: lysophosphatidate acyltransferase [Arabidopsis thaliana], encoded by ATS2 (AT4G30580)
[phosphatidylethanolamine biosynthesis II]
9. H+ + L-serine => ethanolamine + CO2 (EC 4.1.1; RXN-5641)
   enzyme: serine decarboxylase [Brassica napus], encoded by BnSDC
   enzyme: serine decarboxylase [Spinacia oleracea], gene not recorded
   enzyme: serine decarboxylase [Arabidopsis thaliana], gene not recorded (protein AT1G43710-CPLX)
10. ethanolamine + ATP => H+ + O-phosphoethanolamine + ADP (EC 2.7.1.82; ETHANOLAMINE-KINASE-RXN)
   enzyme: ethanolamine kinase [Spinacia oleracea], gene not recorded; activated by EGTA; inhibited by Ca2+, o-phenanthroline
   enzyme: ethanolamine kinase [Glycine max], gene not recorded; inhibited by EDTA, iodoacetamide, N-ethylmaleimide
11. H+ + O-phosphoethanolamine + CTP => CDP-ethanolamine + pyrophosphate (EC 2.7.7.14; 2.7.7.14-RXN)
   enzyme: CTP:ethanolaminephosphate cytidylyltransferase [Ricinus communis], gene not recorded (protein CDP-ethanolamine synthase); located in endoplasmic reticulum membrane; evidence: PMID 1657910. Note: CTP:ethanolaminephosphate cytidylyltransferase (CDP-ethanolamine synthase) activity has been detected in castor bean. It was shown that 80% of the total enzyme activity resides on the outer membrane of mitochondria, whereas the remaining 20% activity resides on ER. The mitochondrial and the ER CDP-ethanolamine synthases have similar pH optimum, cation requirements and substrate Km values, yet they differ in catalytic velocities.
   enzyme: ethanolamine-phosphate cytidylyltransferase [Arabidopsis thaliana], encoded by AT2G38670
   enzyme: CTP:ethanolaminephosphate cytidylyltransferase [Ricinus communis], gene not recorded (protein CDP-ethanolamine synthase); evidence: PMID 1657910. Note: CTP:ethanolaminephosphate cytidylyltransferase (CDP-ethanolamine synthase) activity has been detected in castor bean. It was shown that 80% of the total enzyme activity resides on the outer membrane of mitochondria, whereas the remaining 20% activity resides on ER. The mitochondrial and the ER CDP-ethanolamine synthases have similar pH optimum, cation requirements and substrate Km values, yet they differ in catalytic velocities.
12. a 1,2-diacyl-sn-glycerol + CDP-ethanolamine => a phosphatidylethanolamine + CMP + H+ (EC 2.7.8.1; ETHANOLAMINEPHOSPHOTRANSFERASE-RXN)
   enzyme: phosphatidyltransferase [Chlamydomonas reinhardtii], encoded by EPT1 (CHLREDRAFT_79396); evidence: PMID 15369819. Note: Ethanolamine phosphotransferase, ortholog to arabidopsis genes : AT1G135601, AT1G135602 (AMINOALCOHOLPHOSPHOTRANSFERASE) CDP-Etn:DAG Ethanolamine phosphotransferase in Kennedy pathway for PtdEtn biosynthesis MapMan: 11.3 lipid metabolism.Phospholipid synthesis
   enzyme: ethanolaminephosphotransferase [Arabidopsis thaliana], encoded by ATAAPT2 (AT3G25585), AT1G13560
[phosphatidylserine and phosphatidylethanolamine biosynthesis I]
13. a CDP-diacylglycerol + L-serine => CMP + a phosphatidylserine + H+ (EC 2.7.8.8; PHOSPHASERSYN-RXN)
   enzyme: CDP-diacylglycerol-serine O-phosphatidyltransferase [Arabidopsis thaliana], encoded by AT1G15110; evidence: PMID 23931744
   enzyme: CDP-diacylglycerol:L-serine O-phophatidyltransferase [Triticum aestivum], encoded by TaPSS1; evidence: PMID 10066765. Note: The wheat enzyme is so far the only plant phosphatidylserine synthase reported. The identity of the enzyme (in fact, its cDNA) was proved by complementation of the yeast cho1 mutant. The enzyme has not been purified. No further enzyme property information is available.
14. a phosphatidylserine + H+ => a phosphatidylethanolamine + CO2 (EC 4.1.1.65; PHOSPHASERDECARB-RXN)
   enzyme: phosphatidylserine decarboxylase [Arabidopsis thaliana], encoded by AT4G25970, AT5G57190, AT4G16700
[phosphatidylcholine biosynthesis I]
15. choline + ATP => H+ + phosphocholine + ADP (EC 2.7.1.32; CHOLINE-KINASE-RXN)
   enzyme: choline kinase [Glycine max], encoded by GmCK2, GmCK1; evidence: PMID 8934624. Note: The soybean genome contains at least two functional choline kinase genes. The identities of their corresponding cDNAs, GmCK1 and GmCK2, were proved by complementation of a yeast choline kinase mutant.
16. H+ + phosphocholine + CTP => CDP-choline + pyrophosphate (EC 2.7.7.15; 2.7.7.15-RXN)
   enzyme: cholinephosphate cytidylyltransferase [Ricinus communis], gene not recorded
   enzyme: cholinephosphate cytidylyltransferase [Pisum sativum], encoded by PCT2; activated by (indol-3-yl)acetate
   enzyme: choline-phosphate cytidylyltransferase [Arabidopsis thaliana], encoded by AT2G32260, AT4G15130; evidence: PMID 19667100. Note: In cold-hardy plants, low temperature induces the expansion of cellular membranes which requires phospholipid biosynthesis including phosphatidylcholine (PC). CTP:phosphorylcholine cytidylyltransferase (CCT) is a key enzyme in PC biosynthesis. It was shown in Arabidopsis that CCT activity increased at low temperatures. The Arabidopsis genome has two CCT genes, CCT1 (At2G32260) and CCT2 (At4G15130). Either of the CCT genes was sufficient for the increased PC biosynthesis at low temperature, however by isogene-specific mechanisms: CCT2 gene expression was enhanced; whereas the membrane bound CCT1 protein activity was post-translationally regulated.
17. a 1,2-diacyl-sn-glycerol + CDP-choline <=> a phosphatidylcholine + CMP + H+ (EC 2.7.8.2; RXN-5781)
   enzyme: CDP-choline:1,2-diacylglycerol cholinephosphotransferase [Carthamus tinctorius], gene not recorded
   enzyme: CDP-Ethanolamine:DAG Ethanolamine phosphotransferase [Chlamydomonas reinhardtii], encoded by EPT1 (CHLREDRAFT_79396); evidence: PMID 15369819. Note: Ethanolamine phosphotransferase, ortholog to arabidopsis genes : AT1G135601, AT1G135602 (AMINOALCOHOLPHOSPHOTRANSFERASE) CDP-Etn:DAG Ethanolamine phosphotransferase in Kennedy pathway for PtdEtn biosynthesis MapMan: 11.3 lipid metabolism.Phospholipid synthesis
   enzyme: CDP-choline:1,2-diacylglycerol cholinephosphotransferase [Glycine max], encoded by AAPT1; inhibited by CDP-ethanolamine (competitive), CDP-choline (competitive)
   enzyme: CDP-choline:1,2-diacylglycerol cholinephosphotransferase [Arabidopsis thaliana], encoded by ATAAPT2 (AT3G25585), AT1G13560
[phosphatidylcholine biosynthesis II]
18. S-adenosyl-L-methionine + O-phosphoethanolamine => H+ + S-adenosyl-L-homocysteine + N-methylethanolamine phosphate (EC 2.1.1.103; 2.1.1.103-RXN)
   enzyme: phosphoethanolamine N-methyltransferase [Spinacia oleracea], encoded by PEAMT
   enzyme: phosphoethanolamine N-methyltransferase [Daucus carota], gene not recorded; evidence: PMID 16666464. Note: N-methyltransferase activities with phosphoethanolamine, phospho-N-methylethanolamine, and phospho-N-dimethylethanolamine were detected in crude extracts of carrot. Their relative reaction rates were estimated as approximately 100:42:31, respectively. However, using crude extracts, it was not clear whether all three methylation activities came from one enzyme or multiple enzymes. In Arabidopsis and spinach, it has been reported that all three methylation activities were found in a single enzyme[PMID 10799484, 11115895].
   enzyme: phosphoethanolamine N-methyltransferase [Glycine max], gene not recorded
   enzyme: phosphoethanolamine N-methyltransferase [Arabidopsis thaliana], encoded by AT3G18000
19. S-adenosyl-L-methionine + N-methylethanolamine phosphate => H+ + N-dimethylethanolamine phosphate + S-adenosyl-L-homocysteine (EC 2.1.1.103; RXN-5642)
   enzyme: phosphoethanolamine N-methyltransferase [Spinacia oleracea], encoded by PEAMT
   enzyme: N-methylphosphoethanolamine N-methyltransferase [Daucus carota], gene not recorded; evidence: PMID 16666464. Note: N-methyltransferase activities with phosphoethanolamine, phospho-N-methylethanolamine, and phospho-N-dimethylethanolamine were detected in crude extracts of carrot. Their relative reaction rates were estimated as approximately 100:42:31, respectively. However, using crude extracts, it was not clear whether all three methylation activities came from one enzyme or multiple enzymes. In Arabidopsis and spinach, it has been reported that all three methylation activities were found in a single enzyme[PMID 10799484, 11115895].
   enzyme: phosphoethanolamine N-methyltransferase [Arabidopsis thaliana], encoded by AT3G18000
20. S-adenosyl-L-methionine + N-dimethylethanolamine phosphate => H+ + phosphocholine + S-adenosyl-L-homocysteine (EC 2.1.1.103; RXN-5643)
   enzyme: phosphoethanolamine N-methyltransferase [Spinacia oleracea], encoded by PEAMT
   enzyme: phosphoethanolamine N-methyltransferase [Arabidopsis thaliana], encoded by AT3G18000
[phosphatidylcholine biosynthesis III]
21. H+ + N-methylethanolamine phosphate + CTP => CDP-N-methylethanolamine + pyrophosphate (EC 2.7.7.57; 2.7.7.57-RXN)
   enzyme: N-methylphosphoethanolamine cytidylyltransferase [Daucus carota], gene not recorded; evidence: PMID 16666464. Note: cytidylyltransferase activities with cholinephosphate, N-methylphosphoethanolamine and N-dimethylphosphoethanolamine were detected in crude extracts of carrot. The activity towards cholinephosphate was found the highest.
   enzyme: N-methylphosphoethanolamine cytidylyltransferase [Glycine max], gene not recorded; evidence: PMID 16666464. Note: cytidylyltransferase activities with cholinephosphate, N-methylphosphoethanolamine and N-dimethylphosphoethanolamine were detected in crude extracts of soybean. The activity towards cholinephosphate was found the highest.
   follows step 18
22. CDP-N-methylethanolamine + a 1,2-diacyl-sn-glycerol => a phosphatidyl-N-methylethanolamine + CMP + H+ (EC 2.7.8; RXN4FS-1)
   no enzyme is linked to this step in the database
23. S-adenosyl-L-methionine + a phosphatidyl-N-methylethanolamine => a phosphatidyl-N-dimethylethanolamine + H+ + S-adenosyl-L-homocysteine (EC 2.1.1.71; 2.1.1.71-RXN)
   enzyme: phosphatidyl-N-methylethanolamine N-methyltransferase [Glycine max], gene not recorded; evidence: PMID 16666464. Note: N-methyltransferase activities with phosphatidyl-N-methylethanolamine and phosphatidyl-N-dimethylethanolamine were detected in crude extracts of Lemna, soybean and carrot. In none of the plants, there was detectable activity towards phosphatidylethanolamine. Using crude extracts, it was not clear whether the two methylation activities came from one enzyme or multiple enzymes.
   enzyme: phosphatidyl-N-methylethanolamine N-methyltransferase [Arabidopsis thaliana], encoded by PLMT (AT1G80860)
   enzyme: phosphatidyl-N-methylethanolamine N-methyltransferase [Daucus carota], gene not recorded; evidence: PMID 16666464. Note: N-methyltransferase activities with phosphatidyl-N-methylethanolamine and phosphatidyl-N-dimethylethanolamine were detected in crude extracts of Lemna, soybean and carrot. In none of the plants, there was detectable activity towards phosphatidylethanolamine. Using crude extracts, it was not clear whether the two methylation activities came from one enzyme or multiple enzymes.
24. S-adenosyl-L-methionine + a phosphatidyl-N-dimethylethanolamine => a phosphatidylcholine + S-adenosyl-L-homocysteine + H+ (EC 2.1.1.71; RXN4FS-2)
   enzyme: phosphatidyl-N-dimethylethanolamine N-methyltransferase [Glycine max], gene not recorded; evidence: PMID 16666464. Note: N-methyltransferase activities with phosphatidyl-N-methylethanolamine and phosphatidyl-N-dimethylethanolamine were detected in crude extracts of Lemna, soybean and carrot. In none of the plants, there was detectable activity towards phosphatidylethanolamine. Using crude extracts, it was not clear whether the two methylation activities came from one enzyme or multiple enzymes.
   enzyme: phosphatidyl-N-dimethylethanolamine N-methyltransferase [Daucus carota], gene not recorded; evidence: PMID 16666464. Note: N-methyltransferase activities with phosphatidyl-N-methylethanolamine and phosphatidyl-N-dimethylethanolamine were detected in crude extracts of Lemna, soybean and carrot. In none of the plants, there was detectable activity towards phosphatidylethanolamine. Using crude extracts, it was not clear whether the two methylation activities came from one enzyme or multiple enzymes.
   enzyme: phosphatidyl-N-dimethylethanolamine N-methyltransferase [Arabidopsis thaliana], encoded by PLMT (AT1G80860)
[phosphatidylcholine biosynthesis IV]
25. H+ + N-dimethylethanolamine phosphate + CTP => CDP-N-dimethylethanolamine + pyrophosphate (EC 2.7.7; RXN4FS-3)
   enzyme: N-dimethylphosphoethanolamine cytidylyltransferase [Daucus carota], gene not recorded; evidence: PMID 16666464. Note: cytidylyltransferase activities with cholinephosphate, N-methylphosphoethanolamine and N-dimethylphosphoethanolamine were detected in crude extracts of carrot. The activity towards cholinephosphate was found the highest.
   follows step 19
26. CDP-N-dimethylethanolamine + a 1,2-diacyl-sn-glycerol => a phosphatidyl-N-dimethylethanolamine + CMP + H+ (EC 2.7.8; RXN4FS-4)
   no enzyme is linked to this step in the database
27. a phosphatidylethanolamine + L-serine <=> a phosphatidylserine + ethanolamine (EC 2.7.8.29; RXN-1382)
   no enzyme is linked to this step in the database
28. a CDP-diacylglycerol + myo-inositol => a 1-phosphatidyl-1D-myo-inositol + CMP + H+ (EC 2.7.8.11; 2.7.8.11-RXN)
   enzyme: CDP-diacylglycerol:myo-inositol phosphatidyltransferase [Arabidopsis thaliana], gene not recorded (protein phosphatidylinositol synthase); evidence: PMID 10411624. Note: The Arabidopsis gene was expressed in E.coli and the enzyme activity was detected subsequently.

Genes (38): GPDHp, GPAT6, GPAT1, AT3G11430, GPAT4, AT5G06090, GPAT8, LAT2, ATS2, AT3G57650, LAT1, AT1G51260, CDS1, CDS3, CDS5, CDS4, CDS2, AT2G39290, pgps2, BnSDC, AT2G38670, EPT1, ATAAPT2, AT1G13560, AT1G15110, TaPSS1, AT4G25970, AT5G57190, AT4G16700, GmCK2, GmCK1, PCT2, AT2G32260, AT4G15130, AAPT1, PEAMT, AT3G18000, PLMT
